Ortholog: elongation factor G
KEGG ortholog K02355
Symbol: fusA, GFM, EFG

[Diseases]
Combined oxidative phosphorylation deficiency (H00891)

[Functional classification]
KEGG Orthology (KO) > Brite Hierarchies > Protein families: genetic information processing > Translation factors
KEGG Orthology (KO) > Brite Hierarchies > Protein families: genetic information processing > Mitochondrial biogenesis
Translation factors > Eukaryotic type > Elongation factors
Translation factors > Prokaryotic type > Elongation factors
Mitochondrial biogenesis > Mitochondrial DNA transcription, translation, and replication factors > Mitochondrial transcription and translation factors > Mitochondrial translation factors
Mitochondrial biogenesis > Mitochondrial quality control factors > Regulator of mitochondrial biogenesis > Ubiquitas transcription factors

[Genes in model organisms]
Homo sapiens (human): GFM2, GFM1
Mus musculus (house mouse): Gfm1, Gfm2
Drosophila melanogaster (fruit fly): mRRF2, mEFG1
Caenorhabditis elegans (nematode): gfm-1, Y119D3B.14
Saccharomyces cerevisiae (budding yeast): MEF2, MEF1
Arabidopsis thaliana (thale cress): AT1G45332, SCO1, AT2G45030
Escherichia coli K-12 MG1655: fusA
Bacillus subtilis subsp. subtilis 168: fusA
Rattus norvegicus (rat): Gfm1, Gfm2
Danio rerio (zebrafish): gfm2, gfm1
Schizosaccharomyces pombe (fission yeast): mef1, mef2
Oryza sativa japonica (Japanese rice): EF-Gmt, 4336525
Mycobacterium tuberculosis H37Rv: fusA2, fusA1
Pseudomonas aeruginosa PAO1: fusA2, fusA1
Synechocystis sp. PCC 6803: fus

[Cross-references]
COG: COG0480
GO: 0003746

[References]
Noble CG and Song H. Structural studies of elongation and release factors. Cell Mol Life Sci 65:1335-46 (2008) doi:10.1007/s00018-008-7495-6
Spremulli LL et al. Initiation and elongation factors in mammalian mitochondrial protein biosynthesis. Prog Nucleic Acid Res Mol Biol 77:211-61 (2004) doi:10.1016/S0079-6603(04)77006-3
Tsuboi M et al. EF-G2mt is an exclusive recycling factor in mammalian mitochondrial protein synthesis. Mol Cell 35:502-10 (2009) doi:10.1016/j.molcel.2009.06.028
